# Herpesviridae triplex capsid protein 1
KEGG ortholog K26015
Symbol: VP19C, UL38

Pathways:
  Virion - Herpesvirus (map03266)

Functional classification:
  KEGG Orthology (KO) > Brite Hierarchies > Viral protein families > Viral proteins
  Viral proteins > dsDNA viruses > Human herpes simplex virus 1/2

References:
  Okoye ME et al. Functional analysis of the triplex proteins (VP19C and VP23) of herpes simplex virus type 1. J Virol 80:929-40 (2006) doi:10.1128/JVI.80.2.929-940.2006
